pyrvinium
Homo sapiens, Comparative Toxicogenomics Database, MeSH C024631

Pyrvinium results in decreased expression of mRNA:
- AXIN2, DKK1, MYC (PMID 21170416)
- CXCL8, IL6 (PMID 33021119)

Pyrvinium results in decreased expression of protein:
- CCL2, CXCL8, VEGFA (PMID 20116850)

Pyrvinium results in decreased activity of protein:
- CSNK1A1 (PMID 21170416)
- KCNH2 (PMID 28551711)
- WNT7A (PMID 25174399)

Pyrvinium results in decreased phosphorylation of protein:
- AKT1, RPS6KB1 (PMID 27542212)

Pyrvinium results in decreased secretion of protein:
- CXCL8, IL6 (PMID 33021119)

Pyrvinium results in decreased expression of protein modified form:
- IL6R (PMID 20116850)

Pyrvinium affects the phosphorylation of protein:
- RPS6 (PMID 27542212)

Interactions in context:
- pyrvinium inhibits the reaction [PIK3CA protein modified form results in increased expression of CCNE2 mRNA] (PMID 27542212)
- pyrvinium inhibits the reaction [PIK3CA protein modified form results in decreased expression of CCNG2 mRNA] (PMID 27542212)
- pyrvinium inhibits the reaction [ROR2 protein results in decreased expression of CDH1 protein] (PMID 39428718)
- pyrvinium inhibits the reaction [ROR2 protein results in increased expression of CDH2 protein] (PMID 39428718)
- pyrvinium inhibits the reaction [PIK3CA protein modified form results in decreased expression of CSGALNACT1 mRNA] (PMID 27542212)
- pyrvinium results in decreased expression of and results in increased phosphorylation of CTNNB1 protein (PMID 25124862)
- ricinine inhibits the reaction [pyrvinium results in decreased expression of and results in increased phosphorylation of CTNNB1 protein] (PMID 25124862)
- pyrvinium inhibits the reaction [PIK3CA protein modified form results in decreased expression of CXCL8 mRNA] (PMID 27542212)
- pyrvinium inhibits the reaction [PIK3CA protein modified form results in increased expression of DSCC1 mRNA] (PMID 27542212)
- pyrvinium inhibits the reaction [PIK3CA protein modified form results in increased expression of ENDOD1 mRNA] (PMID 27542212)
- pyrvinium binds to and results in increased activity of GPR35 protein (PMID 20919992)
- pyrvinium inhibits the reaction [PIK3CA protein modified form results in decreased expression of HBP1 mRNA] (PMID 27542212)
- pyrvinium inhibits the reaction [PIK3CA protein modified form results in decreased expression of HEY1 mRNA] (PMID 27542212)
- pyrvinium inhibits the reaction [PIK3CA protein modified form results in decreased expression of TGFA mRNA] (PMID 27542212)
- pyrvinium inhibits the reaction [PIK3CA protein modified form results in increased expression of PPP2R1B mRNA] (PMID 27542212)
- pyrvinium inhibits the reaction [ROR2 protein results in increased expression of VIM protein] (PMID 39428718)
- pyrvinium inhibits the reaction [belinostat results in increased expression of VIM protein] (PMID 23671600)
- pyrvinium inhibits the reaction [belinostat results in increased expression of WWTR1 protein] (PMID 23671600)

Effects on cell and tissue processes:
- pyrvinium results in decreased cell chemotaxis, in Endometrium, Stromal Cells, Cells, Cultured (PMID 31880170)
- pyrvinium inhibits the reaction [belinostat inhibits the reaction [Doxorubicin results in increased cell death]], in Cell Line, Tumor (PMID 23671600)
- pyrvinium results in decreased cell growth, in Mammary Glands, Human, Epithelial Cells, Cell Line, Transformed (PMID 27542212)
- pyrvinium results in decreased cell growth, in Mammary Glands, Human, Epithelial Cells, Cell Line (PMID 27542212)
- pyrvinium results in decreased cell growth, in Breast, Cell Line, Tumor (PMID 27542212)
- pyrvinium results in decreased cell growth, in MCF-7 Cells (PMID 27542212)
- pyrvinium inhibits the reaction [belinostat results in increased cell migration], in Cell Line, Tumor (PMID 23671600)
- pyrvinium results in decreased cellular metabolic process, in Endometrium, Stromal Cells, Cells, Cultured (PMID 31880170)
- pyrvinium inhibits the reaction [ROR2 protein results in increased positive regulation of cell migration], in MDA-MB-231 Cells (PMID 39428718)
